MNXR198723: lycopene hydro-lyase (1-hydroxy-1,2-dihydrolycopene-forming)

Reaction: 1-hydroxy-all-trans-1,2-dihydro-neurosporene (MNXM1364474) = all-trans-neurosporene (MNXM1370532) + H2O (WATER)
Mass and charge balanced.
Compounds:
- 1-hydroxy-all-trans-1,2-dihydro-neurosporene (MNXM1364474; chebi:138077), C40H60O, charge 0, SMILES CC(C)=CCC/C(C)=C/CC/C(C)=C/C=C/C(C)=C/C=C/C=C(C)/C=C/C=C(C)/C=C/C=C(\C)CCCC(C)(C)O
- all-trans-neurosporene (MNXM1370532; chebi:16833), C40H58, charge 0, SMILES CC(C)=CCC/C(C)=C/C=C/C(C)=C/C=C/C(C)=C/C=C/C=C(C)/C=C/C=C(\C)CC/C=C(\C)CCC=C(C)C
- H2O (WATER; mnx:WATER), H2O, charge 0, SMILES [H]O[H]
EC numbers: 4.2.1.131 (carotenoid 1,2-hydratase)

The same reaction in each source database:
- KEGG R07532 (lycopene hydro-lyase (1-hydroxy-1,2-dihydrolycopene-forming)): all-trans-Neurosporene + H2O <=> Chloroxanthin
- Rhea 54220: 1-hydroxy-all-trans-1,2-dihydro-neurosporene = all-trans-neurosporene + H2O
- ModelSEED rxn07363 (lycopene hydro-lyase (1-hydroxy-1,2-dihydrolycopene-forming); R07532): H2O + Neurosporene = Chloroxanthin
